Silicon Compounds
Mus musculus, Comparative Toxicogenomics Database, MeSH D017655

Silicon Compounds results in increased expression of mRNA:
- Ifnb1, Irf7, Oasl2, Rigi (PMID 20513754)

Silicon Compounds results in increased expression of protein:
- Ifnb1, Irf7 (PMID 20513754)

Silicon Compounds binds to protein:
- Sdc1 (PMID 19371605)
